Relations of Homo sapiens MKI67 in Comparative Toxicogenomics Database, through Pathway Commons
This database curates links between chemicals and genes. Its gene-to-gene pairs are inferred by rule, often only because both genes are linked to the same chemical, so the cited papers may not show a direct effect.

MKI67 has its expression controlled by AHR [PMID 35687267]; ANGPT2 [PMID 31838054]; ATG5 [PMID 30025493]; BGN [PMID 35234341]; EGF [PMID 35385781]; ESR1 [PMID 18310284]; ESR2 [PMID 18310284]; IGF1 [PMID 31226463]; NOG [PMID 27188386]; PPARG [PMID 16197558]; PTPN11 [PMID 32417439]; RB1 [PMID 28620137]; SIRT1 [PMID 26959057]; TP53 [PMID 26512780].
MKI67 has its state changed by AQP7 [PMID 11972053, 32406909]; AQP9 [PMID 11972053, 19341753, 32406909]; AS3MT [PMID 28537708, 32406909]; CTSL [PMID 23968587, 32406909]; GSTO1 [PMID 16930657, 32406909]; OGA; PNP [PMID 12928150, 19248796, 32406909]; SLCO1B1 [PMID 16479312, 32406909].
MKI67 is affected by (20S)-ginsenoside Rg3 [PMID 31916386]; (S)-ropivacaine [PMID 36193553]; (Z)-3-butylidenephthalide [PMID 16987298]; 1-chloro-2,4-dinitrobenzene; 1-methyltryptophan [PMID 35687267]; 17beta-estradiol [PMID 18310284, 19167446, 20381596, 23288143, 26372666, 26945725 and 4 more]; 2,2',4,4'-Tetrabromodiphenyl ether [PMID 30796839, 31173147]; 2,2':5',2''-terthiophene [PMID 35691152]; 2,4-dibromophenyl 2,4,6-tribromophenyl ether [PMID 30796839]; 2-palmitoylglycerol [PMID 37199045]; 4,4'-sulfonyldiphenol [PMID 31945527]; 4-(N-nitrosomethylamino)-1-(3-pyridyl)butan-1-one [PMID 21776270]; 5-azacytidine [PMID 18720364]; 5-fluorouracil [PMID 11300326, 15205334, 16709241, 21594360]; ABT-737 [PMID 19773376]; Arsenic [PMID 33047385]; Arsenic Trioxide [PMID 27318970, 30091188, 31421153]; Benzo[ghi]perylene [PMID 31518672, 35182551]; CH-223191 [PMID 35182551]; Copper [PMID 20971185, 32004626]; Dasatinib [PMID 20579391, 20682659]; Delta(9)-tetrahydrocannabinol [PMID 29691375]; Diallyl sulfide [PMID 37209385]; Dictamnine [PMID 34861243]; Dimefox [PMID 18418871].
MKI67 is affected by Docetaxel [PMID 26512780, 36999407]; EC 1.14.14.14 (aromatase) inhibitor [PMID 16002280]; Enterolactone [PMID 19167446]; FR900359 [PMID 37730182]; GW 9662 [PMID 36972168]; Glucose [PMID 25192544]; Gold [PMID 28433809, 36057382]; Indeno[1,2,3-cd]pyrene [PMID 35687267]; L-ascorbic acid [PMID 17639512]; LY294002 [PMID 31838054]; MeIQx [PMID 20816883]; Monobutylphthalate [PMID 35861251]; N(alpha)-methyl-L-tryptophan [PMID 31054353]; N-Nitrosopyrrolidine [PMID 32234424]; N-acetyl-L-cysteine [PMID 31518672, 32745510]; N-nitrosodiethylamine [PMID 17942915, 21776270, 24012840, 37527026]; NS-398 [PMID 27318970]; Nonylphenol [PMID 27260121]; Octicizer [PMID 35503735]; Paraoxon-methyl [PMID 18418871]; Polystyrenes [PMID 26585375]; Resveratrol [PMID 15149879, 15767336, 17992120, 19167446, 21209944, 21291235 and 3 more]; Rosiglitazone [PMID 19955217]; Triptolide [PMID 24842335]; Y-27632 [PMID 32417439].
MKI67 is affected by acrolein [PMID 32699268]; acrylamide [PMID 20734998, 32763439]; adenosine [PMID 34070360]; aflatoxin B1 [PMID 19770486, 20106945, 21641981]; all-trans-retinoic acid [PMID 16168621, 16249480, 16461808, 33167477]; alpha-pinene [PMID 32699268]; aminoguanidine [PMID 19266598]; anastrozole [PMID 15767642, 16002280]; antimycin A [PMID 33512557]; arsenite(3-) [PMID 32406909]; atrazine [PMID 18585445, 34146662]; azathioprine [PMID 22623647]; benzene [PMID 21843810]; benzo[a]pyrene diol epoxide I [PMID 20382639]; benzo[b]fluoranthene [PMID 21776270]; benzoates [PMID 29472718]; betulin [PMID 27447558]; bicalutamide [PMID 15638997]; bisphenol A [PMID 23146694, 25181051, 28701262, 29275510, 30816183, 30903817 and 1 more]; bortezomib [PMID 19372569]; brexpiprazole [PMID 37347510]; butanal [PMID 26079696]; cadmium atom [PMID 21120746, 29741670]; cadmium dichloride [PMID 26472689]; caffeine [PMID 35688186].
MKI67 is affected by calcitriol [PMID 8950452, 21592394]; carbamazepine [PMID 25979313]; carteolol [PMID 37120125]; celecoxib [PMID 16507397, 20697803]; chloroquine [PMID 30025493]; chlorpromazine [PMID 15924885]; cholesterol [PMID 35385781]; ciglitazone [PMID 16197558]; cisplatin [PMID 16082193, 27594783]; cobalt dichloride [PMID 19320972, 19376846, 25192544]; copper(II) sulfate [PMID 19549813]; cordycepin [PMID 34070360]; coumarin [PMID 35688186]; coumestrol [PMID 18310284, 19167446]; curcumin [PMID 18226269, 19372569]; cyclosporin A [PMID 17942131, 19159671, 19770486, 20106945, 21632981, 25562108 and 1 more]; cypermethrin [PMID 36063984, 37011868]; decabromodiphenyl ether [PMID 26206603]; deguelin [PMID 22623043]; deoxynivalenol [PMID 31863870]; dexamethasone [PMID 22048647, 29111458]; diallyl trisulfide [PMID 34995734]; dibenzo[a,l]pyrene [PMID 16269432]; dicrotophos [PMID 28302478]; dihydromyricetin [PMID 36807944].
MKI67 is affected by disodium selenite [PMID 24383545]; dorsomorphin [PMID 27188386]; doxorubicin [PMID 15205334, 18695136, 22751436, 29803840, 30031762]; embelin [PMID 24694877]; enzalutamide [PMID 32184358]; enzyme inhibitor [PMID 23301498]; erastin [PMID 35234341]; estrogen; ethanol [PMID 17067360, 26188107, 29548890, 31226463]; exemestane [PMID 16002280]; fenpyroximate [PMID 33512557]; flavokawain B [PMID 30025493]; folic acid [PMID 21349824]; fulvestrant [PMID 27260121, 28701262]; gefitinib [PMID 27447558]; gemcitabine [PMID 38000456]; geraniol [PMID 27683099]; hexadecanoic acid [PMID 28073184]; hydroquinone O-beta-D-glucopyranoside [PMID 17103032]; icariside II [PMID 25119583]; irinotecan [PMID 30612311]; ivermectin [PMID 32959892]; ketamine [PMID 19919587]; lead(0) [PMID 28903495, 32004626]; leflunomide [PMID 28988120].
MKI67 is affected by letrozole [PMID 16002280]; levonorgestrel [PMID 16019350]; lignan [PMID 15897583]; lucanthone [PMID 21148553]; melatonin [PMID 21062352]; methamphetamine [PMID 25290377, 28619521]; methotrexate [PMID 24657277]; methyl methanesulfonate [PMID 23649840]; methylmercury chloride [PMID 23179753, 26272509, 27188386]; methylparaben [PMID 31745603, 35174924]; mifepristone [PMID 18579510]; mono(2-ethylhexyl) phthalate [PMID 35861251]; monobenzyl phthalate [PMID 35861251]; monoethyl phthalate [PMID 35861251]; nickel atom [PMID 25583101]; nickel sulfate [PMID 21776270]; niclosamide [PMID 28284560, 31398420, 35115509]; olaparib [PMID 29567272]; omacetaxine mepesuccinate [PMID 31726078]; oridonin [PMID 31594861]; osimertinib [PMID 31916386]; osthole [PMID 31870840]; ozone [PMID 32699268]; palbociclib [PMID 15542782, 22170262, 22383795, 22751436, 23708653, 26318986 and 1 more]; paracetamol [PMID 17942131, 22230336, 29067470, 33387578].
MKI67 is affected by parathion-methyl [PMID 18418871]; pectolinarigenin [PMID 37393350]; perfluorononanoic acid [PMID 32588087]; perfluorooctanoic acid [PMID 36326898]; phytoestrogen [PMID 18310284]; piroxicam [PMID 21858171]; poly(ethylene imine) [PMID 28433809]; polychlorobiphenyl [PMID 21334430]; progesterone [PMID 16888808, 19690047]; propanal [PMID 26079696]; propofol [PMID 36207479]; propranolol [PMID 31838054]; quercetin [PMID 16082193, 17639512, 35688186]; raloxifene hydrochloride [PMID 11535548]; remdesivir [PMID 35417658]; ribonucleotide; rotenone [PMID 33512557]; rucaparib [PMID 30612311]; scutellarin [PMID 25192544]; selenomethylselenocysteine [PMID 18855134]; sevoflurane [PMID 36207479]; silicon dioxide [PMID 35288261]; silver molecular entity [PMID 35385781]; sirolimus [PMID 19773376]; sodium arsenite [PMID 29301061, 34032870].
MKI67 is affected by spiro compound [PMID 25320076]; sunitinib [PMID 31533062]; tamoxifen [PMID 12627041, 15067354, 15767642, 16002280, 17219426, 18855134 and 1 more]; tebufenpyrad [PMID 33512557]; testosterone [PMID 21592394]; thalidomide [PMID 18720364, 34520751]; thapsigargin [PMID 22378314]; thymoquinone [PMID 31298468]; titanium dioxide [PMID 23557971, 23825117, 30012374, 32224134]; triamcinolone acetonide [PMID 16029572]; trichostatin A [PMID 23770000, 28542535]; triclosan [PMID 30510588]; troglitazone [PMID 10097144, 19140230]; tunicamycin [PMID 22378314]; valproic acid [PMID 25979313, 28001369]; vemurafenib [PMID 35648318]; volatile organic compound [PMID 32699268]; vorinostat [PMID 27188386]; wogonin [PMID 32671444]; xanthohumol [PMID 35259468]; zearalenone [PMID 28965971]; zoledronic acid [PMID 18695136].
MKI67 is in a complex with G3BP1.